Pathway figure: Biosynthetic pathway of ginsenoside Ro
Paper: Transcriptome-Wide Identification and Integrated Analysis of a UGT Gene Involved in Ginsenoside Ro Biosynthesis in Panax ginseng. Xiaochen Yu, et al. Plants (Basel). 2024 Mar;13(5). PMC10935288, F1

Caption: Biosynthetic pathway of ginsenoside Ro. Up to the oleanolic acid synthase, key enzymes on this synthetic pathway have been cloned and characterized in several species. The reported glycosyltransferases from different plants of the Ginseng genus directly involved in the synthesis of ginsenoside Ro are marked with different colors, and the relevant glycosyl groups in the glycosylation modification steps they catalyze are marked with the corresponding colors. Yellow arrows mark the main glycosylation modification pathways
